Solute carrier family 22 member 2 (gene SLC22A2, UniProt O15244, HMDBP04308, locus 6q26); also called Organic cation transporter 2, hOCT2

Organism: Homo sapiens
Type: transporter
Location: Membrane; Multi-pass membrane protein (Potential)
General function: Involved in ion transmembrane transporter activity
Specific function: Mediates tubular uptake of organic compounds from circulation. Mediates the influx of agmatine, dopamine, noradrenaline (norepinephrine), serotonin, choline, famotidine, ranitidine, histamin, creatinine, amantadine, memantine, acriflavine, 4-[4-(dimethylamino)-styryl]-N-methylpyridinium ASP, amiloride, metformin, N-1-methylnicotinamide (NMN), tetraethylammonium (TEA), 1-methyl-4-phenylpyridinium (MPP), cimetidine, cisplatin and oxaliplatin. Cisplatin may develop a nephrotoxic action. Transport of creatinine is inhibited by fluoroquinolones such as DX-619 and LVFX. This transporter is a major determinant of the anticancer activity of oxaliplatin and may contribute to antitumor specificity
Domains: Sugar_tr (PF00083)

Associated metabolites
Nicotine (PMID 12089365, 9808712, 10082798); Reserpine (PMID 9812985); Cladribine (PMID 10825466); Disopyramide (PMID 11758759); Grepafloxacin (PMID 12089365); Norepinephrine (PMID 12089365, 9830022, 9687576, 9812985); Progesterone (PMID 12110607, 9830022); Pramipexole (PMID 15640376); Prazosin (PMID 12110607, 19886673); Quinine (PMID 11553644, 9260930, 12176030, 11502595, 12438515, 10600936); Cimetidine (PMID 12089365, 15496291, 12176030, 9808712, 10082798, 10220855, 10960071, 10592235); Cisplatin (PMID 10220855, 20067471, 10592235); Oxaliplatin (PMID 20067471); Guanidine (PMID 12089365, 11502595, 9808712, 10385678, 10592235); Vinblastine (PMID 10220855); Amiloride (PMID 11758759); N-desmethylimatinib (PMID 19540211, 10592235); Daunorubicin (PMID 10220855); Estradiol (PMID 12110607, 9830022); Cocaine (PMID 9812985); Quinidine (PMID 12089365, 11502595, 9808712); Phenformin (PMID 12240953); Amantadine (PMID 12089365, 9687576, 12438515, 15640376); Phenoxybenzamine (PMID 12110607, 10592235); Cytarabine (PMID 10825466); Dopamine (PMID 12089365, 9830022, 11758759, 9687576, 9812985, 9933568); Probenecid (PMID 11502595); Procainamide (PMID 12089365, 9260930, 12176030, 11502595, 12438515, 15640376, 11758759); Memantine (PMID 9687576); Quinacrine (PMID 10600936, 15176436, 2898941); Desipramine (PMID 9260930, 11502595); Oxprenolol (PMID 10960071); Dimethylamino

Pathways
Amiloride Action Pathway (SMP00133); Bendroflumethiazide Action Pathway (SMP00090); Blue diaper syndrome (SMP00583); Bumetanide Action Pathway (SMP00088); Chlorothiazide Action Pathway (SMP00078); Chlorthalidone Action Pathway (SMP00122); Cyclothiazide Action Pathway (SMP00103); Cystinuria (SMP00723); Eplerenone Action Pathway (SMP00135); Ethacrynic Acid Action Pathway (SMP00097); Furosemide Action Pathway (SMP00115); Glucose Transporter Defect (SGLT2) (SMP00184); Hartnup Disorder (SMP00189); Hydrochlorothiazide Action Pathway (SMP00100); Hydroflumethiazide Action Pathway (SMP00108); Iminoglycinuria (SMP00193); Indapamide Action Pathway (SMP00110); Kidney Function (SMP00483); Lamivudine Metabolism Pathway (SMP00649); Lysinuric Protein Intolerance (SMP00197); Lysinuric protein intolerance (LPI) (SMP00585); Methyclothiazide Action Pathway (SMP00081); Metolazone Action Pathway (SMP00105); Polythiazide Action Pathway (SMP00080); Quinethazone Action Pathway (SMP00091); Spironolactone Action Pathway (SMP00134); Torsemide Action Pathway (SMP00118); Triamterene Action Pathway (SMP00132); Trichlormethiazide Action Pathway (SMP00121)

Gene Ontology
Component: membrane; membrane part; intrinsic to membrane; integral to membrane; cell part
Function: transmembrane transporter activity; substrate-specific transmembrane transporter activity; ion transmembrane transporter activity; transporter activity
Process: ion transport; transport; transmembrane transport; establishment of localization

References
PMID 14574404, PMID 14702039, PMID 15489334, PMID 9260930, PMID 12089365, PMID 10942111, PMID 9687576, PMID 11758759, PMID 11912245, PMID 12538837, PMID 15496291, PMID 16314463, PMID 16272756, PMID 16006492, PMID 15783073, PMID 16394027, PMID 16951202, PMID 17072098, PMID 16914559, PMID 17582384, PMID 17393420, PMID 12142729, PMID 17111267